A compound

## Properties
Formula: C27H31O17
Exact mass: 627.1561
Mol weight: 627.52

## Reactions
this compound + p-Coumaroyl-CoA <=> Delphinidin 3-O-beta-D-glucoside 5-O-(6-coumaroyl-beta-D-glucoside) + CoA (R07883, EC 2.3.1.153)
Delphinidin 3-O-glucoside + UDP-glucose <=> this compound + UDP (R07911, EC 2.4.1.298)
this compound + UDP-glucose <=> Delphinidin 3,5,3'-triglucoside + UDP (R07912, EC 2.4.1.238)
this compound + Caffeoyl-CoA <=> Delphinidin 3-glucoside 5-caffoyl-glucoside + CoA (R07944, EC 2.3.1.153)
Delphinidin 3-O-glucoside + 1-O-Sinapoyl-beta-D-glucose <=> this compound + Sinapate (R10299, EC 2.4.1.299)

## Pathways
Anthocyanin biosynthesis (map00942)
Biosynthesis of secondary metabolites (map01110)

## Classification
Lipids > PK  Polyketides > PK12 Flavonoids > PK1201 Anthocyanidins
Phytochemical compounds > Flavonoids > Flavonoids > Anthocyanidins and anthocyanins
Glycosides > O-glycosides > Anthocyanin glycosides > Glycosylated delphinidin
Dietary phytochemicals [br08012.html] > Flavonoids

The compound described above: Delphinidin 3,5-diglucoside
KEGG compound C16312
Also called: Delphin

## Cross-references
PubChem: 47205620
LIPIDMAPS: LMPK12010283
KNApSAcK: C00037021
NIKKAJI: J238.030G
